Caption: (a) Proposed biosynthetic pathway for the production of diterpene alkaloids. (b) Commonly occurring kaurane– and atisane–type diterpene alkaloid skeletons found in Nature. (c) Hypothetical conversion between skeletons.
Paper: Terpenoid-Alkaloids: Their Biosynthetic Twist of Fate and Total Synthesis. Emily C. Cherney, et al. Isr J Chem. ;51(3-4):391-405. PMC4508874, F4
Pathway figure: Proposed biosynthetic pathway for the production of diterpene alkaloids
